# Autoinflammation with arthritis and vasculitis
KEGG disease H02829
Category: Immune system disease

Autoinflammation with arthritis and vasculitis (AIARV) is an early-onset chronic and systemic autoinflammation. It has been reported that mutations in TBK1 cause this syndrome. TBK1 encodes TANK binding kinase 1, that regulates IFN-I, NF-kappaB, and TNF-induced RIPK1-dependent cell death.

## Genes
* TBK1 (TANK binding kinase 1)

## Classification
* Human diseases in ICD-11 classification > 04 Diseases of the immune system > Autoinflammatory disorders > 4A6Y  Other specified autoinflammatory disorders

## Cross-references
* ICD-11: 4A6Y
* OMIM: 620880

## References
* Taft J et al. Human TBK1 deficiency leads to autoinflammation driven by TNF-induced cell death. Cell 184:4447-4463.e20 (2021) doi:10.1016/j.cell.2021.07.026
